CMAS (Homo sapiens): relations recorded in HumanCyc
These relations were computed from reaction records, so a cited paper may support only one of the underlying steps.

CMAS catalyses a step that follows the step catalysed by CTPS1 [PMID 9689047, 16179339]; CTPS2 [PMID 9689047, 10899599, 16179339]; NME1 [PMID 7050910, 9689047, 9924799]; NME2 [PMID 7050910, 9689047, 9924799]; NME2P1; NME3 [PMID 9689047]; NME4 [PMID 9098850]; NME5; NME6 [PMID 9689047]; NME7.
CMAS catalyses a step that precedes the step catalysed by ST3GAL1; ST3GAL2 [PMID 8920913, 12716912]; ST3GAL3 [PMID 1606358, 8333853, 22735313, 35508452]; ST3GAL4 [PMID 7901202]; ST3GAL5 [PMID 3064817, 9822625, 16934889]; ST3GAL6 [PMID 10206952]; ST6GAL1 [PMID 849932, 4723915, 35508452]; ST6GAL2; ST6GALNAC2; ST6GALNAC3; ST6GALNAC4 [PMID 11062056]; ST6GALNAC5; ST6GALNAC6 [PMID 35508452]; ST8SIA1 [PMID 1606358, 7937974, 8058740, 8195250, 8631981, 8706663]; ST8SIA2; ST8SIA3.